Source: MetaCyc pathway diagram

Processes:
1. H+ + a malonyl-[acp] + a palmitoleoyl-[acp] => an (11Z)-3-oxooctadec-11-enoyl-[acp] + CO2 + acyl-carrier protein
   catalysed by: KASII
2. NADPH + H+ + an (11Z)-3-oxooctadec-11-enoyl-[acp] => NADP+ + a (3R,11Z)-3-hydroxyoctadec-11-enoyl-[acp]
3. a (3R,11Z)-3-hydroxyoctadec-11-enoyl-[acp] => a (2E,11Z)-octadeca-2,11-dienoyl-[acp] + H2O
   catalysed by: FabZ
4. H+ + a (2E,11Z)-octadeca-2,11-dienoyl-[acp] + NADH => NAD+ + a cis-vaccenoyl-[acp]
   catalysed by: FabI
5. a cis-vaccenoyl-[acp] [outer membrane-bounded periplasmic space] + H2O [outer membrane-bounded periplasmic space] => acyl-carrier protein [outer membrane-bounded periplasmic space] + cis-vaccenate [outer membrane-bounded periplasmic space] + H+ [outer membrane-bounded periplasmic space]
   catalysed by: TesA

This is the pathway cis-vaccenate biosynthesis

Identifier: PWY-5973
